# 4-hydroxybenzoyl-CoA thioesterase
EC 3.1.2.23
Class: Hydrolases > Acting on ester bonds > Thioester hydrolases
Systematic name: 4-hydroxybenzoyl-CoA hydrolase

Reaction:
4-hydroxybenzoyl-CoA + H2O = 4-hydroxybenzoate + CoA

Reactions in KEGG:
4-Hydroxybenzoyl-CoA + H2O <=> 4-Hydroxybenzoate + CoA (R01301)

Substrates:
4-hydroxybenzoyl-CoA; H2O

Products:
4-hydroxybenzoate; CoA

Pathways:
Ubiquinone and other terpenoid-quinone biosynthesis (map00130)
Benzoate degradation (map00362)
Metabolic pathways (map01100)
Biosynthesis of secondary metabolites (map01110)
Microbial metabolism in diverse environments (map01120)

Comment:
This enzyme is part of the bacterial 2,4-dichlorobenzoate degradation pathway.

Orthologs:
4-hydroxybenzoyl-CoA thioesterase (K01075)

History:
EC 3.1.2.23 created 1999

References:
Chang KH et al. Isolation and characterization of the three polypeptide components of 4-chlorobenzoate dehalogenase from Pseudomonas sp. strain CBS-3. Biochemistry 31:5605-10 (1992) PMID:1610806
Dunaway-Mariano D and Babbitt PC. On the origins and functions of the enzymes of the 4-chlorobenzoate to 4-hydroxybenzoate converting pathway. Biodegradation 5:259-76 (1994) PMID:7765837
